Pathway figure: Stomatal development by environmental signaling in Arabidopsis
Paper: Stomatal development in the changing climate. Li Cong Chua, et al. Development. 2024 Oct 15;151(20). PMC11528219, F2
Automatic matches of the figure's words to Homo sapiens gene names (unchecked): CA1, CA4, ERF, ICE1

Caption: Regulation of stomatal development by environmental signaling in Arabidopsis. A mitogen-activated protein kinase (MAPK) cascade, led by the MAPKKK YODA, represses stomatal development in Arabidopsis. Upstream of the MAPK cascade is a ligand-receptor system consisting of the ERECTA family of receptor-like kinases, along with co-receptors SERKs and the receptor-like protein TMM, which bind to the EPIDERMAL PATTERNING FACTOR-LIKE (EPFL) family of secreted peptides, such as EPF2. In early stomatal lineage cells, activation of the MAPK cascade leads to the phosphorylation and degradation of the bHLH transcription factor SPCH to suppress stomatal lineage initiation and proliferation (dashed-line box). SPCH heterodimerizes with ICE1 or SCRM2, two redundant bHLH transcription factors, to bind and regulate the expression of downstream targets, including SPCH's own expression, via a positive feedback loop. High CO2 levels activate the β-carbonic anhydrases CA1 and CA4 to promote the expression of the subtilisin-like protease CRSP, which cleaves the EPF2 propeptide into its active form. The mature EPF2 peptide binds and activates the ERf receptor complex, suppressing stomatal development. STOMAGEN, another EPFL family member, is light-responsive and competes with EPF2 for binding to the receptor complex, thereby inhibiting downstream signaling. Prolonged high ambient temperatures promote PIF4 gene expression and protein stability, and PIF4 directly suppresses SPCH expression. SPCH also directly inhibits PIF4 gene expression, resulting in a negative feedback loop. Elevated temperatures also convert photoreceptor phytochrome B (phyB) to its inactive form, relieving its inhibition on PIF4. The heat-induced inactivation of phyB may also suppress other branches of light signaling pathway that influence stomatal development. Under short-term heat shock, heat shock proteins (HSP90s) are activated and interact with YODA, activating the MAPK cascade to inhibit stomatal development. In drought conditions, SPCH proteins are destabilized to suppress stomatal formation. This may occur due to osmotic stress directly activating the MAPK pathway. Osmotic stress also elevates ABA levels and activates the SnRK2 protein kinases, which directly phosphorylate and suppress SPCH. Arrows indicate activations and T-bars indicate inhibitions. Solid lines represent confirmed biochemical interactions, and dashed lines represent indirect regulatory effects. Pathways triggered by CO2, high temperatures, and drought are highlighted with purple, red and blue arrows, respectively. This illustration was created using BioRender. ABA, abscisic acid; bHLHs, basic helix-loop-helix transcription factors; CAs, β-carbonic anhydrases; CRSP, CO2 RESPONSE SECRETED PROTEASE; EPF2, EPIDERMAL PATTERNING FACTOR 2; ERf, family of ERECTA; HSP90s, heat shock protein 90s; ICE1, INDUCER OF CBF EXPRESSION 1; MAP, mitogen-activated protein; MKK4/5, MITOGEN ACTIVATED PROTEIN KINASE KINASE 4/5; MPK3/6, MITOGEN ACTIVATED PROTEIN KINASE 3/6; phyB, phytochrome B; PIF4, PHYTOCHROME-INTERACTING FACTOR 4; SCRM2, SCREAM 2; SERKs, SOMATIC EMBRYOGENESIS RECEPTOR-LIKE KINASES; SnRK2s, SNF1-related protein kinase 2s; SPCH, SPEECHLESS; TMM, TOO MANY MOUTHS
